Regulator: TOP1MT (DNA topoisomerase I mitochondrial)
Species: Homo sapiens
Database: CollecTRI2
Regulator class: candidate transcription cofactor
Content: signed links from curated resources and from text mining of abstracts (ExTRI2); counts in brackets are statements of an increase or a decrease

Repressed targets (2):
- LDHA (lactate dehydrogenase A): ExTRI2 (0 up, 2 down); PMID 28874393
- PDK4 (pyruvate dehydrogenase kinase 4): ExTRI2 (0 up, 2 down); PMID 38200513

Targets with no sign in the literature, given a positive sign by the database's default rules (2):
- DGAT2 (diacylglycerol O-acyltransferase 2): ExTRI2; PMID 37805317
- SLC16A1 (solute carrier family 16 member 1): ExTRI2; PMID 37879977
